Naphthalene degradation in Sphingobium xenophagum

Class: Aromatic compound metabolism

Member: 1,2-dihydroxynaphthalene dioxygenase, gene nsaC, UniProt P74836, EC 1.13.11.56
  naphthalene-1,2-diol + O2 = 2-hydroxychromene-2-carboxylate + H(+) [RHEA:27310] PMID:2050635
  Cofactors: Fe(2+)
Member: Trans-O-hydroxybenzylidenepyruvate hydratase-aldolase, gene nsaE, UniProt Q9X9Q6, EC 4.1.2.45
  (3E)-4-(2-hydroxyphenyl)-2-oxobut-3-enoate + H2O = salicylaldehyde + pyruvate [RHEA:27389] PMID:8486638
  Regulation: Inhibited bye p-chloromercuribenzoate and salicylaldehyde. Activated by salicylate.
